Organism: Escherichia coli K-12 MG1655
Location: Cell inner membrane; Multi-pass membrane protein
General function: Involved in transport
Specific function: Permease that is involved in the transport across the cytoplasmic membrane of proline

Gene Ontology
Component: cell part; integral to membrane; intrinsic to membrane; membrane; membrane part
Function: active transmembrane transporter activity; amine transmembrane transporter activity; amino acid transmembrane transporter activity; transmembrane transporter activity; transporter activity
Process: amine transport; amino acid transport; establishment of localization; transmembrane transport; transport

References
PMID 9278503, PMID 15919996, PMID 16738553

Protein: Proline-specific permease proY (proY, b0402, UniProt P0AAE2)